crb3a (ZFIN:ZDB-GENE-060610-2)
Organism: Danio rerio
Type: Gene Ontology causal activity model

Annotated activities:
- crb3a acts causally upstream of or within inner ear auditory receptor cell differentiation [mutant phenotype: PMID 16713951]
- crb3a acts causally upstream of or within regulation of non-motile cilium assembly [mutant phenotype: PMID 28882989]